Relations of Homo sapiens DEFB133 in Comparative Toxicogenomics Database, through Pathway Commons

DEFB133 is affected by aflatoxin B1 [PMID 30157460]; benzo[a]pyrene [PMID 27901495].